Complex: TP53-MDM2 transcription regulation complex
Organism: Homo sapiens
Complex Portal accession: CPX-759
Also called: TP53-MDM2 complex

Transcriptional repressor complex, formation of which inhibits the ability of TP53/p53 to induce cell cycle arrest. The mechanism of action is primarily through the ubiquitinylation of p53, a critical step in mediating its degradation by nuclear and cytoplasmic proteasomes, and by directly inhibiting p53 transactivation capacity and by promoting the nuclear export of p53.

Properties: The MDM2/p53 interaction involves at least two regions on both proteins: the DNA-binding domain of p53 binds to the acidic domain of MDM2 and the N-terminal transactivation domain of p53 interacts with the N-terminal domain of MDM2

Gene Ontology: transcription repressor complex (GO:0017053); negative regulation of transcription, DNA-templated (GO:0045892); ubiquitin protein ligase activity (GO:0061630)

Components:
- TP53 (Cellular tumor antigen p53, UniProt P04637)
- MDM2 (E3 ubiquitin-protein ligase Mdm2, UniProt Q00987)

EC: 6.3.2.27
PDB structures: 1ycr, 4hfz
Evidence: physical interaction evidence used in manual assertion (ECO:0000353); intact:EBI-541124
References: PMID 14707283, PMID 32335977